MIR9-2 (Homo sapiens): relations recorded in Comparative Toxicogenomics Database

MIR9-2 is affected by (S)-colchicine [PMID 35134991]; aflatoxin B1 [PMID 30157460]; arsenite(3-) [PMID 23974009]; benzo[a]pyrene [PMID 30157460].